Organism: Homo sapiens

Regulation collected from pathway and interaction resources:
- SMAD4 (SMAD family member 4) induces transcription of [this gene product] [TransmiR; PMID 28042090]
- SOX9 (Transcription factor SOX-9) induces transcription of [this gene product] [TransmiR; PMID 23626837]

Target: hsa-miR-574-5p
Identifier: MIMAT0004795